CDH16 protein (gene CDH16, UniProt A7E335, BMDBP02768)

Organism: Bos taurus
Type: enzyme
General function: Involved in calcium ion binding

Associated metabolites
Calcium